Reaction: H2O + Phosphatidylcholine <-> Carboxylate + 2-Acyl-sn-glycero-3-phosphocholine (SABIO-RK)